Relations of Homo sapiens 3-oxo-5alpha-steroid in HumanCyc, through Pathway Commons
These relations were computed from reaction records, so a cited paper may support only one of the underlying steps.

3-oxo-5alpha-steroid is produced from 3-oxo-Delta(4) steroid.